Pathway: ADP-L-glycero-beta-D-manno-heptose biosynthesis
Organism: Rhodopseudomonas palustris (strain TIE-1)

Class: Nucleotide-sugar biosynthesis

Sub-pathway: ADP-L-glycero-beta-D-manno-heptose from D-glycero-beta-D-manno-heptose 7-phosphate
Step 1 of 4: Bifunctional protein HldE, gene hldE (Rpal_4507), UniProt B3QJ47, EC 2.7.1.167, 2.7.7.70
  D-glycero-beta-D-manno-heptose 7-phosphate + ATP = D-glycero-beta-D-manno-heptose 1,7-bisphosphate + ADP + H(+) [RHEA:27473]
  D-glycero-beta-D-manno-heptose 1-phosphate + ATP + H(+) = ADP-D-glycero-beta-D-manno-heptose + diphosphate [RHEA:27465]
  Function: Catalyzes the phosphorylation of D-glycero-D-manno-heptose 7-phosphate at the C-1 position to selectively form D-glycero-beta-D-manno-heptose-1,7-bisphosphate.
  Function: Catalyzes the ADP transfer from ATP to D-glycero-beta-D-manno-heptose 1-phosphate, yielding ADP-D-glycero-beta-D-manno-heptose.
  Evidence for the pathway: by sequence model
Step 3 of 4: Bifunctional protein HldE, gene hldE (Rpal_4507), UniProt B3QJ47, EC 2.7.1.167, 2.7.7.70
  D-glycero-beta-D-manno-heptose 7-phosphate + ATP = D-glycero-beta-D-manno-heptose 1,7-bisphosphate + ADP + H(+) [RHEA:27473]
  D-glycero-beta-D-manno-heptose 1-phosphate + ATP + H(+) = ADP-D-glycero-beta-D-manno-heptose + diphosphate [RHEA:27465]
  Function: Catalyzes the phosphorylation of D-glycero-D-manno-heptose 7-phosphate at the C-1 position to selectively form D-glycero-beta-D-manno-heptose-1,7-bisphosphate.
  Function: Catalyzes the ADP transfer from ATP to D-glycero-beta-D-manno-heptose 1-phosphate, yielding ADP-D-glycero-beta-D-manno-heptose.
  Evidence for the pathway: by sequence model
